Pathway: ubiquinone biosynthesis
Organism: Halorhodospira halophila (strain DSM 244 / SL1) (Ectothiorhodospira halophila (strain DSM 244 / SL1))

Class: Cofactor biosynthesis

Member: 4-hydroxybenzoate octaprenyltransferase, gene ubiA (Hhal_0965), UniProt A1WVM9, EC 2.5.1.39
  all-trans-octaprenyl diphosphate + 4-hydroxybenzoate = 4-hydroxy-3-(all-trans-octaprenyl)benzoate + diphosphate [RHEA:27782]
  Cofactors: Mg(2+)
  Location: Cell inner membrane; Multi-pass membrane protein
  Function: Catalyzes the prenylation of para-hydroxybenzoate (PHB) with an all-trans polyprenyl group. Mediates the second step in the final reaction sequence of ubiquinone-8 (UQ-8) biosynthesis, which is the condensation of the polyisoprenoid side chain with PHB, generating the first membrane-bound Q intermediate 3-octaprenyl-4-hydroxybenzoate.
  Evidence for the pathway: by sequence model
Member: Probable chorismate pyruvate-lyase, gene ubiC (Hhal_0966), UniProt A1WVN0, EC 4.1.3.40
  chorismate = 4-hydroxybenzoate + pyruvate [RHEA:16505]
  Location: Cytoplasm
  Function: Removes the pyruvyl group from chorismate, with concomitant aromatization of the ring, to provide 4-hydroxybenzoate (4HB) for the ubiquinone pathway.
  Evidence for the pathway: by sequence model
Member: 3-octaprenyl-4-hydroxybenzoate carboxy-lyase, gene ubiD (Hhal_2282), UniProt A1WZD4, EC 4.1.1.98
  a 4-hydroxy-3-(all-trans-polyprenyl)benzoate + H(+) = a 2-(all-trans-polyprenyl)phenol + CO2 [RHEA:41680]
  Cofactors: prenylated FMN, Mn(2+)
  Location: Cell membrane; Peripheral membrane protein
  Evidence for the pathway: by sequence model
